Relations of Homo sapiens alcohol in HumanCyc, through Pathway Commons
These relations were computed from reaction records, so a cited paper may support only one of the underlying steps.

alcohol is produced from N-acetyl-D-hexosaminide; alpha-L-fucoside; an sn-glycerol 3-phosphate; beta-D-glucosiduronic acid; carboxylic ester; organic molecule; phosphate monoester [PMID 3458202, 24966474].
alcohol is used to produce adenosine 3',5'-bismonophosphate(4-); alkyl sulfate.
alcohol reacts with 3'-phosphonato-5'-adenylyl sulfate(4-).